# kidney
Organism: Homo sapiens
Source: TFcensus, tissue

Members (13):
- ARNT2, BHLHE40, EGR1, EMX2, GATA3, HNF1B, HOXA9, HOXC10, HOXC6, MAF, PAX8, RORC, VDR